Regulation of CDH11 function

Organism: Homo sapiens
Source: Reactome R-HSA-9762292

Part of: Regulation of CDH11 Expression and Function
Child pathways:
- CDH11 homotypic and heterotypic interactions

Like other classical cadherins, CDH11 associates with several catenin proteins through its intracellular domain, which is thought to play a role in the establishment and regulation of adherens junctions. These catenin proteins include CTNND1 (also known as p120 catenin or delta-catenin), CTNNB1 (beta-catenin), JUP (Junction Plakoglobin, also known as gamma-catenin), and CTNNA1 (alpha-catenin) (Straub et al. 2003; Kiener et al. 2006; Ortiz et al. 2015; Lee et al. 2018).
CDH11, through its C terminus, also forms a complex with angiomotin (AMOT) isoform p80 (AMOT-2), which is implicated in CDH11-mediated cell migration and tumor cell invasiveness (Levchenko et al. 2004; Jiang et al. 2006; Yi et al. 2011; Ortiz et al. 2015; Lee et al. 2018).
Through its extracellular region, CDH11 binds to the C terminal fragment of ANGPTL4 (Angiopoietin-like-4), commonly known as cANGPTL4, which is implicated in the regulation of wound healing. The variant isoform of CDH11 (CDH11v), an 85 kDa membrane-bound protein produced as a result of alternative splicing (Kawaguchi et al. 1999), can compete with the canonical CDH11 for cANGPTL4 binding (Teo et al. 2017).
PMID: 16525026, 21481793, 14625392, 25466890, 10320525, 29110486, 14730344, 16430777, 28740178

Steps, following the curated links (steps without a link are placed after those that make their inputs):

Reaction 1: CDH11 associates with catenins
CDH11 intracellular domain associates with several catenin proteins. The juxtamembrane domain (JMD) of CDH11, located between amino acids 592 and 630, binds to CTNND1 (also known as p120 catenin or delta-catenin). The C terminal binding sequence (CBS) of CDH11, located between amino acids 687 and 745, binds to CTNNB1 (beta catenin) (Ortiz et al. 2015). The coordinates of JMD and CBS of human CDH11 were obtained from Kiener et al. 2006. The interaction of CDH11 with CTNNB1 is strong, as it is resistant to most detergents used to isolate CDH11 from the plasma membrane; the interaction of CDH11 with CTNND1 is weaker and more sensitive to detergent exposure (Lee et al. 2018).
CDH11 forms a complex with JUP (Junction Plakoglobin, also known as gamma catenin). In cow, rat and pig, JUP was shown to co-localize with CDH11, CTNNB1 and CTNND1 in the cortex adherens, a giant cell-cell adhesive complex formed by eye lens fiber cells (Straub et al. 2003). JUP co-immunoprecipitates with CDH11 (Lee et al. 2018). Based on studies with other cadherins, JUP and CTNND1 can simultaneously bind CDH11, while binding of CTNNB1 and JUP to CDH11 is mutually exclusive (Chitaev and Troyanovsky 1998; Zhurinsky et al. 2000; Miravet et al. 2003; Leonard et al. 2008).
Based on studies on N-cadherin (Wahl et al. 2003), it is likely that binding of catenins occurs in the endoplasmic reticulum, during trafficking of CDH11 to the plasma membrane.
Reaction: 2 CTNND1 + CTNNB1/JUP + 2 CDH11 => CDH11:CTNND1:CTNNB1/JUP
Compartment: plasma membrane
Where:
  CTNNB1/JUP = any of CTNNB1, JUP
  CDH11:CTNND1:CTNNB1/JUP = any of CDH11:CTNND1:CTNNB1, CDH11:CTNND1:JUP
  CDH11:CTNND1:CTNNB1 = complex of CTNND1, CDH11, CTNNB1
  CDH11:CTNND1:JUP = complex of CTNND1, JUP, CDH11
PMID: 16525026, 9700170, 12604612, 14517306, 25466890, 14625392, 29110486, 10954412, 18514185
Follows, from another pathway: CDH11 canonical mRNA is translated into CDH11 canonical protein isoform (in Regulation of CDH11 mRNA translation by microRNAs)
Next: step 4, step 5, step 2

Reaction 2: ANGPTL4 binds CDH11
The C-terminal fragment of ANGPTL4 (Angiopoietin-like 4), commonly known as cANGPTL4 and labeled as ANGPTL4(164-406) in this reaction, binds to the extracellular region of CDH11. cANGPTL4 regulates wound healing, and its interaction with CDH11 likely contributes to this process. The variant isoform of CDH11 (CDH11v), which does not possess the cytoplasmic domain and does not bind CTNNB1, can compete with the canonical CDH11 for cANGPTL4 binding (Teo et al. 2017).
Reaction: CDH11:CTNND1:CTNNB1 [plasma membrane] + ANGPTL4(164-406) [extracellular region] => ANGPTL4(164-406):CDH11:CTNND1:CTNNB1 [plasma membrane]
Where:
  ANGPTL4(164-406):CDH11:CTNND1:CTNNB1 = complex of CDH11:CTNND1:CTNNB1, ANGPTL4(164-406)
PMID: 28740178
Next: step 3

Reaction 3: CTNNB1 dissociates from CDH11 upon ANGPTL4 binding
Binding of the C-terminal fragment of angiopoietin-like 4, commonly known as cANGPTL4 and in this diagram labeled as ANGPTL4(164-406), to the extracellular region of CDH11 leads to release of CDH11-bound CTNNB1 (beta-catenin) to the cytosol. This CTNNB1 release is independent of activation of WNT receptors. cANGPTL4 upregulates transcription of ID3 (Inhibitor of DNA-binding/differentiation protein 3) in a CDH11- and CTNBB1-dependent manner. ID3 forms a complex with a basic helix-loop-helix (bHLH) transcription factor scleraxis (SCX), and this complex inhibits scar-associated production of collagens COL1A2 and COL3A1 by fibroblasts (Teo et al. 2017). The variant isoform of CDH11 (CDH11v), which does not possess the cytoplasmic domain and does not bind CTNNB1, can compete with the canonical CDH11 for cANGPTL4 binding, leading to diminished CTNNB1 release (Teo et al. 2017).
Reaction: ANGPTL4(164-406):CDH11:CTNND1:CTNNB1 [plasma membrane] => ANGPTL4(164-406):CDH11:CTNND1 [plasma membrane] + CTNNB1 [cytosol]
Where:
  ANGPTL4(164-406):CDH11:CTNND1 = complex of CTNND1, CDH11, ANGPTL4(164-406)
PMID: 28740178

Reaction 4: CTNNA1 binds to CDH11-bound CTNNB1
Cadherin-bound CTNNB1 (beta-catenin) at the plasma membrane is known to associate with CTNNA1 (alpha-catenin) through the N-terminal domain of beta-catenin (Ozawa and Kemler 1992). CTNNA1 was shown to be a part of the complex of CDH11, CTNND1 and CTNNB1 in the cortex adherens structure formed by the eye lens fiber cells in all three organisms tested: cow, pig and rat (Straub et al. 2003). The co-localization of CTNNA1 with CDH11 at the plasma membrane is dependent on the presence of the C-terminal binding sequence (CBS), involved in CTNNB1 binding (Kiener et al. 2006). While the presence of the juxtamembrane domain (JMD) of CDH11, which binds CTNND1 (p120 catenin, also known as delta-catenin) is not needed for the recruitment of CTNNA1, the JMD of CDH11 was shown to regulate CTNNA1 turnover at adherens junctions. The rate of CTNNA1 turnover is decreased in cells expressing CDH11 that lacks the JMD, leading to formation of a more extensive cortical F actin ring and an increased level of activated RAC1 (Kiener et al. 2006).
Binding of CTNNA1 to cadherin-associated CTNNB1 may be mutually exclusive with binding of vinculin (VCL) (Luegmayr et al. 2000).
Based on studies with other cadherins, CTNNA1 can also be recruited to cadherins through association with JUP (Junctional Plakoglobin, also known as gamma-catenin) (Butz and Kemler 1994; Aberle et al. 1994; Huber et al. 1997), which is known to be an interaction partner of CDH11 (Lee et al. 2018).
Reaction: CDH11:CTNND1:CTNNB1/JUP + 2 CTNNA1 => CDH11:CTNDD1:CTNNB1/JUP:CTNNA1
Compartment: plasma membrane
Where:
  CDH11:CTNDD1:CTNNB1/JUP:CTNNA1 = any of CDH11:CTNND1:CTNNB1:CTNNA1, CDH11:CTNND1:JUP:CTNNA1
  CDH11:CTNND1:CTNNB1:CTNNA1 = complex of CDH11:CTNND1:CTNNB1, CTNNA1
  CDH11:CTNND1:JUP:CTNNA1 = complex of CDH11:CTNND1:JUP, CTNNA1
PMID: 16525026, 9264463, 14625392, 29110486, 1734027, 7706414, 7982500, 10933223

Reaction 5: AMOT-2 binds CDH11
Angiomotin (AMOT) isoform p80 (AMOT-2) binds to CDH11 C-terminal binding sequence (CBS). The CBS motif of CDH11 that binds AMOT-2 does not overlap with the CBS motif that binds CTNNB1 (beta-catenin). The two CBS motifs are 40 amino acid residues apart, but it is uncertain if there is any steric hindrance between simultaneous binding of CTNNB1 and AMOT-2 to CDH11. AMOT-2 binding to CDH11 appears to stimulate CDH11-mediated cell migration. AMOT-2 has been implicated as a promoter of tumorigenesis in previous studies (Levchenko et al. 2004; Jiang et al. 2006; Yi et al. 2011, Ortiz et al. 2015). AMOT was identified as a CDH11 interactor in the high-throughput screen conducted by Lee et al. 2018.
Reaction: AMOT-2 [cytosol] + CDH11:CTNND1:CTNNB1 [plasma membrane] => CDH11:CTNND1:CTNNB1:AMOT-2 [plasma membrane]
Where:
  CDH11:CTNND1:CTNNB1:AMOT-2 = complex of AMOT-2, CDH11:CTNND1:CTNNB1
PMID: 21481793, 25466890, 29110486, 14730344, 16430777

Reaction 6: ANGPTL4 binds to CDH11v
The variant isoform of CDH11 (CDH11v), which does not possess the cytoplasmic domain and does not bind CTNNB1, can compete with the canonical CDH11 for cANGPTL4 binding (Teo et al. 2017).
Reaction: CDH11-2 [plasma membrane] + ANGPTL4(164-406) [extracellular region] => ANGPTL4(164-406):CDH11v [plasma membrane]
Where:
  ANGPTL4(164-406):CDH11v = complex of CDH11-2, ANGPTL4(164-406)
PMID: 28740178

Reaction 7: Membrane-bound CDH11 is cleaved to produce secreted CDH11 isoform
The canonical isoform of human CDH11, but not the variant isoform, is cleaved to produce an 80 kDa secreted fragment (Kawaguchi et al 1999). The exact cleavage site is not known but based on the size of the secreted fragment is predicted to occur close to the boundary of ectodomains EC3 and EC4. In Xenopus laevis, the orthologues cleavage, which occurs during the migration of cranial neural crest cells, can be performed by either ADAM13 or ADAM9 metalloproteinases, but not ADAM19 (McCusker et al. 2009). The cleavage of Xenopus cadherin-11 by ADAM13 appears to be biologically relevant (Abbruzzese et al. 2014). The closest human orthologues of Xenopus ADAM13 are ADAM19 and ADAM33, which are annotated as candidate metalloproteinases.
Reaction: CDH11 [plasma membrane] => CDH11(54-?) [extracellular region] + CDH11(?-796) [plasma membrane]
Catalyst: (ADAM33,ADAM19) [plasma membrane], metallopeptidase activity
Where:
  (ADAM33,ADAM19) = any of ADAM33, ADAM19
PMID: 10320525, 25298404, 18946084
Follows, from another pathway: CDH11 canonical mRNA is translated into CDH11 canonical protein isoform (in Regulation of CDH11 mRNA translation by microRNAs)

Members (sub-pathways included) (11): ADAM19, ADAM33, AMOT, ANGPTL4, CDH11, CDH24, CDH8, CTNNA1, CTNNB1, CTNND1, JUP